Compound: Oleandrin
KEGG compound C19987

Properties:
  Formula: C32H48O9
  Exact mass: 576.3298
  Mol weight: 576.72

Classification:
  Phytochemical compounds > Terpenoids > Steroids > Cardanolide
  Natural toxins > Phytotoxins > Glycosides > Cardiac glycosides
  Glycosides > O-glycosides > Cardiac glycosides

Cross-references:
  CAS: 465-16-7
  PubChem: 135626453
